A biosynthetic gene cluster
Organism: Streptomyces avermitilis (NCBI taxon 33903)
Biosynthetic class: PKS
Locus: AB032523.1. Evidence linking the locus to the compound: Heterologous expression [PMID 10449723]
Annotation: completeness unknown, quality questionable, entry retired (Missing core genes).

Genes, in cluster order
orf-1 (BAA84591.1; 237 aa, + strand): reductase. predicted role: biosynthetic, additional
aveBI (BAA84592.1; 412 aa, + strand): glycosyl transferase. predicted role: biosynthetic, additional; domains MGT
aveBII (BAA84593.1; 355 aa, - strand): dTDP-glucose 4,6-dehydratase. predicted role: biosynthetic, additional; domain order NAD_binding_4
aveBIII (BAA84594.1; 299 aa, - strand): glucose-1-phosphate thymidyltransferase. predicted role: biosynthetic, additional
aveBIV (BAA84595.1; 343 aa, + strand): dTDP-4-keto-6-deoxy-L-hexose 4-reductase. predicted role: biosynthetic, additional; domains RmlD_sub_bind
aveBV (BAA84596.1; 225 aa, - strand): dTDP-4-keto-6-deoxyhexose 3,5-epimerase. predicted role: biosynthetic, additional; domains dTDP_sugar_isom
aveBVI (BAA84597.1; 469 aa, - strand): dTDP-4-keto-6-deoxy-L-hexose2,3-dehydratase
aveBVII (BAA84598.1; 257 aa, - strand): dTDP-6-deoxy-L-hexose 3-O-methyltransferase
aveBVIII (BAA84599.1; 347 aa, - strand): dTDP-4-keto-6-deoxy-L-hexose 2,3-reductase. predicted role: biosynthetic, additional

References: PMID 10449723

This cluster makes avermectin (MIBiG BGC0000025).

Compounds
avermectin: C48H72O14, 872.4922 Da; SMILES CCC(C)[C@@H]1[C@H](C=C[C@@]2(O1)C[C@@H]3C[C@H](O2)C/C=C(/[C@H]([C@H](/C=C/C=C/4\CO[C@H]5[C@@]4([C@@H](C=C([C@H]5O)C)C(=O)O3)O)C)O[C@H]6C[C@@H]([C@H]([C@@H](O6)C)O[C@H]7C[C@@H]([C@H]([C@@H](O7)C)O)OC)OC)\C)C; database ids pubchem:6858006